2',3'-Cyclic nucleotide
KEGG compound C01240
Also called: Nucleoside 2',3'-cyclic phosphate

Properties:
* Formula: C5H8O6PR

Reactions:
* 2',3'-Cyclic nucleotide + H2O <=> Nucleoside 2'-phosphate (R03422, EC 3.1.4.37)
* 2',3'-Cyclic nucleotide + H2O <=> Nucleoside 3'-phosphate (R03423, EC 3.1.4.16)

Comment:
* Generic compound in reaction hierarchy

Cross-references:
* PubChem: 4461
